Drug group: Anoretic
KEGG drug group DG01705

## Class
* Gastrointestinal agent

## Members
* Phenethylamine anorexic
* DG00102  Phentermine
* D05458  Phentermine (USAN/INN)
* D05459  Phentermine hydrochloride (USP)  <US>
* DG00103  Fenfluramine
* D07945  Fenfluramine (INN)
* D04148  Fenfluramine hydrochloride (JAN/USAN)  <JP/US>
* DG00104  Amfepramone
* D07444  Amfepramone (INN); Diethylpropion (BAN)
* D03801  Diethylpropion hydrochloride (USP)  <US>
* DG00105  Dexfenfluramine
* D07805  Dexfenfluramine (INN)
* D03713  Dexfenfluramine hydrochloride (USAN)
* D07114  Etilamfetamine (INN)
* DG00106  Cathine
* D07627  Cathine (INN)
* D07628  Cathine hydrochloride
* D07115  Clobenzorex (INN)
* DG00107  Mefenorex
* D07891  Mefenorex (DCF)
* D04893  Mefenorex hydrochloride (USAN)
* DG00108  Sibutramine
* D08513  Sibutramine (INN)
* D02571  Sibutramine hydrochloride (USP); Sibutramine hydrochloride hydrate (JAN)
* DG00121  Benfluorex
* D07192  Benfluorex (INN/BAN)
* D07508  Benfluorex hydrochloride
* DG01537  Phendimetrazine
* D08347  Phendimetrazine (INN)
* D02080  Phendimetrazine tartrate (USP)  <US>
* D08348  Phendimetrazine hydrochloride
* DG01755  Benzfetamine
* D07514  Benzfetamine (INN)
* D07515  Benzfetamine hydrochloride  <US>
* DG01536  Fenproporex
* D07947  Fenproporex (INN)
* D07948  Fenproporex hydrochloride
* D02702  Talibegron hydrochloride (USAN)
* D02926  Amphecloral (USAN); Amfecloral (INN)
* D03476  Chlorphentermine hydrochloride (USAN)
* D03566  Clortermine hydrochloride (USAN)
* D04205  Fludorex (USAN)
* D04704  Levamfetamine succinate (USAN)
* D05454  Phenmetrazine hydrochloride (USP)
* D12707  Brolamfetamine (INN)
* Cannabinoid receptor inverse agonist
* D05731  Rimonabant (JAN/USAN/INN)
* DG01351  Otenabant
* D09362  Otenabant (USAN/INN)
* D09363  Otenabant hydrochloride (USAN)
* D09009  Taranabant (USAN/INN)
* D09349  Ibipinabant (USAN/INN)
* D10314  Giminabant (USAN/INN)
* D00367  Mazindol (JAN/USP/INN)  <JP>
* D02909  Aminorex (USAN/INN)
* D03552  Clominorex (USAN/INN)
* D04150  Fenisorex (USAN/INN)
* D04210  Fluminorex (USAN/INN)
